pentose phosphate pathway (oxidative branch) II

Organisms with evidence: Thermococcus kodakarensis KOD1
Source: MetaCyc
The source copy stores no step order; order and directions below are inferred from shared metabolites.

Identifier: PWY-7796
Pathway class: Pentose Phosphate Pathways
Expected taxonomic range: Archaea

Reaction steps:
1. D-ribulose 5-phosphate + formaldehyde <=> hexulose 6-phosphate (EC 4.1.2.43; R10-RXN)
   enzyme: 3-hexulose-6-phosphate formaldehyde lyase [Thermococcus kodakarensis], encoded by hps-phi (Q5JD63)
   enzyme: hexulose-6-phosphate synthase, gene not recorded (protein hexulose-6-phosphate synthase subunit); cofactors: Mg2+; inhibited by glycolaldehyde (competitive), EDTA (competitive), Cu2+ (competitive), Hg2+ (competitive), Pb2+ (competitive)
   enzyme: hexulose-6-phosphate synthase, encoded by rmpA, hps
   enzyme: hexulose-6-phosphate synthase, gene not recorded (protein hexulose-6-phosphate synthase subunit); cofactors: Mn2+, Mg2+; inhibited by tiron, EDTA (competitive), o-phenanthroline
2. hexulose 6-phosphate <=> β-D-fructofuranose 6-phosphate (EC 5.3.1.27; R12-RXN)
   enzyme: 6-phospho-3-hexuloisomerase, encoded by rmpB
   enzyme: 6-phospho-3-hexuloisomerase [Thermococcus kodakarensis], encoded by hps-phi (Q5JD63)

Genes (4): hps-phi, rmpA, hps, rmpB
